Polychlorinated Biphenyls
Pusa hispida, Comparative Toxicogenomics Database, MeSH D011078

Polychlorinated Biphenyls results in increased expression of protein:
- CYP1A (PMID 12469777)
